GMP biosynthesis via salvage pathway in Mycobacterium tuberculosis (strain CDC 1551 / Oshkosh)

Class: Purine metabolism

Sub-pathway: GMP from guanine
Step 1 of 1: Hypoxanthine-guanine phosphoribosyltransferase, gene hpt (MT3726), UniProt P9WHQ8, EC 2.4.2.8
  hypoxanthine + 5-phospho-alpha-D-ribose 1-diphosphate => IMP + diphosphate [RHEA:17973]
  guanine + 5-phospho-alpha-D-ribose 1-diphosphate => GMP + diphosphate [RHEA:25424]
  Cofactors: Mg(2+)
  Location: Cytoplasm
  Evidence for the pathway: by similarity
